MCAT (Malonyl-CoA-acyl carrier protein transacylase, mitochondrial, Q8IVS2), Homo sapiens
============================================================

Lipid metabolism enzyme curated in SwissLipids (SLP:000001251). Curated reactions: 1.

- malonyl-CoA + holo-[ACP] => malonyl-[ACP] + CoA [RHEA:41793]